Regulated entity: NUP35
Type: protein
Organism: Homo sapiens
Identifier: Q8NFH5
Protein name: Nucleoporin NUP35

Curated causal relations that act on it:
1. CDK1 (Cyclin-dependent kinase 1) down-regulates the activity of NUP35 by phosphorylation.
  Evidence (PMID 29065306; Homo sapiens): Collectively, these data show that mitotic hyperphosphorylation of Nup53 by CDK1 and PLK1 contributes to its removal from NPCs. The combined mutation of the CDK1 and PLK1 sites to phosphomimetic residues almost completely abolished NPC integration of Nup53, indicating that hyperphosphorylation of Nup53 might be incompatible with its NPC association.
2. PLK1 (Serine/threonine-protein kinase PLK1) down-regulates the activity of NUP35 by phosphorylation.
  Evidence (PMID 29065306; Homo sapiens): Collectively, these data show that mitotic hyperphosphorylation of Nup53 by CDK1 and PLK1 contributes to its removal from NPCs. The combined mutation of the CDK1 and PLK1 sites to phosphomimetic residues almost completely abolished NPC integration of Nup53, indicating that hyperphosphorylation of Nup53 might be incompatible with its NPC association.